N-octanoyl-(2S)-hydroxyglycine (cpd38263) in ModelSEED biochemistry

formula C10H18NO4, charge -1; SMILES CCCCCCCC(=O)N[C@@H](O)C(=O)[O-]; InChIKey HBGXZSWRZZHJKJ-VIFPVBQESA-M

Synonyms: (2S)-(caprylylamino)(hydroxy)acetate; (2S)-hydroxy(octanoylamino)acetate; N-caprylyl-(2S)-hydroxyglycinate

ChEBI 142691

Formed in:
- O2 + 2 L-Ascorbate + N-octanoylglycine => H2O + 2 H+ + 2 Ascorbate radical + N-octanoyl-(2S)-hydroxyglycine (rxn54508)
Consumed in:
- N-octanoyl-(2S)-hydroxyglycine <=> Glyoxalate + octanamide (rxn54509)